killer cell lectin-like receptor subfamily I
KEGG ortholog K27939
Symbol: KLRI

Functional classification
KEGG Orthology (KO) > Brite Hierarchies > Protein families: signaling and cellular processes > Lectins
Lectins > C-Type lectins > NK cell receptors

Genes in model organisms
Mus musculus (house mouse): Klri2, Klri1
Rattus norvegicus (rat): Klri2, Klri1

References
Saether PC et al. Molecular cloning of KLRI1 and KLRI2, a novel pair of lectin-like natural killer-cell receptors with opposing signalling motifs. Immunogenetics 56:833-9 (2005) PMID:15650876
